One subsystem of OptFlux repository model iCyn731, a genome-scale metabolic model of an organism that the file does not name: 5 reactions and 4 genes.
The model file names no subsystems; reactions are grouped by the subsystem or pathway that their identifiers have in BiGG, VMH, KEGG or MetaCyc, so a group may be only a fragment of its pathway.

1. UDPglucose 4-epimerase, EC 5.1.3.2
   UDP-glucose <=> UDP-galactose  (cytosol)
   Genes: Cyan7425_4827

2. UDP-D-galactopyranose furanomutase, EC 5.4.99.9
   UDP-galactose <=> UDP-D-galacto-1,4-furanose  (cytosol)
   Genes: Cyan7425_2020

3. UTP:alpha-D-hexose-1-phosphate uridylyltransferase, EC 2.7.7.10
   UTP + D-Galactose 1-phosphate <=> PPi + UDP-galactose  (cytosol)
   Genes: Cyan7425_2147

4. UDPglucose:alpha-D-galactose-1-phosphate uridylyltransferase, EC 2.7.7.12
   UDP-glucose + D-Galactose 1-phosphate <=> UDP-galactose + Glucose-1-phosphate  (cytosol)
   Genes: Cyan7425_2147

5. ATP:D-galactose 1-phosphotransferase, EC 2.7.1.6
   ATP + Galactose <=> ADP + D-Galactose 1-phosphate  (cytosol)
   Genes: Cyan7425_2152

Subsystem: Galactose metabolism